Ortholog: gephyrin
KEGG ortholog K15376
Symbol: GPHN
EC: 2.10.1.1, 2.7.7.75

## Reactions catalysed
* ATP + Molybdopterin <=> Diphosphate + Adenylated molybdopterin (R09726)
* Adenylated molybdopterin + Molybdate <=> Molybdoenzyme molybdenum cofactor + AMP + H2O (R09735)

## Pathways
* Folate biosynthesis (map00790)
* Metabolic pathways (map01100)
* Biosynthesis of cofactors (map01240)
* GABAergic synapse (map04727)

## Modules
* Molybdenum cofactor biosynthesis, GTP => molybdenum cofactor (M00880)

## Diseases
* Molybdenum cofactor deficiency (H02311)

## Functional classification
* Enzymes > 2. Transferases > 2.7  Transferring phosphorus-containing groups > 2.7.7  Nucleotidyltransferases > 2.7.7.75  molybdopterin adenylyltransferase
* Enzymes > 2. Transferases > 2.10  Transferring molybdenum- or tungsten-containing groups > 2.10.1  Molybdenumtransferases or tungstentransferases with sulfide groups as acceptors > 2.10.1.1  molybdopterin molybdotransferase

## Genes in model organisms
* Homo sapiens (human): GPHN
* Mus musculus (house mouse): Gphn
* Drosophila melanogaster (fruit fly): cin
* Caenorhabditis elegans (nematode): moc-1
* Arabidopsis thaliana (thale cress): B73
* Rattus norvegicus (rat): Gphn
* Danio rerio (zebrafish): gphnb, gphna
* Oryza sativa japonica (Japanese rice): 9272561

## Cross-references
* GO: 0061599 0061598

## References
* Mohrluder J et al. Structure and potential function of gamma-aminobutyrate type A receptor-associated protein. FEBS J 276:4989-5005 (2009) doi:10.1111/j.1742-4658.2009.07207.x
* Reiss J et al. A mutation in the gene for the neurotransmitter receptor-clustering protein gephyrin causes a novel form of molybdenum cofactor deficiency. Am J Hum Genet 68:208-13 (2001) doi:10.1086/316941
